RGD3 (SGD:S000001225)
GO-CAM causal activity model. Organism: Saccharomyces cerevisiae S288C.

Other statements:
- RGD3 (located in cellular bud tip) [high throughput direct assay: PMID 22842922]
- RGD3 (located in cytoplasm) [high throughput direct assay: PMID 14562095]